6-deoxy-6-sulfo-D-fructose (cpd35501) in ModelSEED biochemistry

formula C6H11O8S, charge -1, mass 243.208; SMILES O=S(=O)([O-])C[C@H]1OC(O)(CO)[C@@H](O)[C@@H]1O; InChIKey QTQNAYQDKCBJTC-VRPWFDPXSA-M

Synonyms: 6-deoxy-6-sulfo-D-fructofuranose; 6-deoxy-6-sulfofructose; 6-deoxy-6-sulfofructose(1-); 6-deoxy-6-sulfonato-D-fructofuranose; 6-deoxy-6-sulphofructose

MetaCyc CPD-16501; ChEBI 77133

Formed in:
- sulfoquinovose <=> 6-deoxy-6-sulfo-D-fructose (rxn48462, EC 5.3.1.31)
- 6-sulfo-beta-D-quinovose <=> 6-deoxy-6-sulfo-D-fructose (rxn51175)
Consumed in:
- ATP + 6-deoxy-6-sulfo-D-fructose <=> ADP + H+ + 6-deoxy-6-sulfo-D-fructose 1-phosphate (rxn41748, EC 2.7.1.184)
- Glyceraldehyde3-phosphate + 6-deoxy-6-sulfo-D-fructose <=> D-fructose-6-phosphate + (2S)-2-hydroxy-3-oxopropane 1-sulfonate (rxn56150)
- D-Erythrose4-phosphate + 6-deoxy-6-sulfo-D-fructose <=> Sedoheptulose7-phosphate + (2S)-2-hydroxy-3-oxopropane 1-sulfonate (rxn56199)
- Glyceraldehyde3-phosphate + 6-deoxy-6-sulfo-D-fructose <=> beta-D-Fructose 6-phosphate + (2S)-2-hydroxy-3-oxopropane 1-sulfonate (rxn57220)
- Glyceraldehyde3-phosphate + 6-deoxy-6-sulfo-D-fructose <=> D-Xylulose5-phosphate + 4-deoxy-4-sulfo-D-erythrose (rxn60376)